Signaling pathways following a TBI
Cellular and Molecular Pathophysiology of Traumatic Brain Injury: What Have We Learned So Far?. Marco Aurelio M. Freire, et al. Biology (Basel). 2023 Aug;12(8). PMC10452099, F4

Summary of signaling pathways following a TBI. Nuclear factor-kappa B (NF-κB) signaling pathway, mitogen-activated protein kinase (MAPK) pathway, PI3K/Akt/mTOR signaling pathway, Janus kinase/signal transducer and activator of transcription (JAK/STAT) pathway, nuclear factor erythroid 2-related factor 2 (Nrf2) pathway. Figure created in BioRender.com (accessed on 27 July 2023)

Text mining of the figure suggests these Homo sapiens genes: NFKB1, MAPK1, MAPK3, MAPK11, MAPK12, MAPK13, MAPK14, MAPK8, MAPK9, MAPK10, AKT1, AKT2, AKT3, MTOR, PIK3CA, PIK3CB, PIK3CD, PIK3CG, PIK3R3, PIK3R4, PIK3R5, PIK3R6, PIK3R1, PIK3R2, SOAT1, STAT1, STAT2, STAT3, STAT4, STAT6, STAT5A, STAT5B, JAK1, JAK2, JAK3, TYK2, GABPA, NFE2L2
